DTX3L (deltex 3-like (Drosophila))
Signalling relations curated in SPIKE. Organism: Homo sapiens.

Downstream: DTX3L activates (+) H4 by ubiquitination, acting on H4C15 [Yan 2009, PMID 19818714]
Interacts with: UBE2L6 (Y2H) [PMID 19549727]; UBE2R2 (Y2H) [PMID 19549727]; UBE2D4 (Y2H) [PMID 19549727]; UBE2I (Y2H) [PMID 19549727]; UBE2D3 (Y2H) [PMID 19549727]; UBE2E1 (Y2H) [PMID 19549727]; UBE2D1 (Y2H) [PMID 19549727]; UBE2D2 (Y2H) [PMID 19549727]; UBE2E3 (Y2H) [PMID 19549727]